Regulon: Rex1 regulon
Species: Thermosipho africanus TCF52B
Database: RegPrecise 3
Biological process: Energy metabolism
Effector: NADH
Regulator family: Rex
Regulator locus tag: THA_788
Regulog: Rex1 - Thermotogales
Regulator type: Transcription factor
Regulation mode: repressor
Size: 7 genes in 1 operons
Method: comparative genomics reconstruction; positions are relative to the first gene's start codon

Regulated operons:
Operon TM1420-TM1421-TM1423-hydC-hydB-hydA-rex1
  Site: TCGTGAAAATAATAACGT at -49 (score 5)
  TM1420 (THA_782): Fe-hydrogenase, thioredoxin subunit, 2Fe-2S cluster binding protein
  TM1421 (THA_783): Fe-hydrogenase, 2Fe-2S iron-sulfur cluster binding protein
  TM1423 (THA_784): predicted protein serine/threonine phosphatase
  hydC (THA_785): Fe-hydrogenase, gamma subunit, FeS cluster containing
  hydB (THA_786): Fe-hydrogenase, beta subunit, FeS cluster, FMN, NAD(P)H dehydrogenase activity
  hydA (THA_787): Fe-hydrogenase, alpha subunit, FeS cluster, hydrogenase activity
  rex1 (THA_788): Redox sensitive transcriptional regulator paralog, Rex family
